# neuroglobin
KEGG ortholog K21893
Symbol: NGB

Functional classification:
* KEGG Orthology (KO) > Brite Hierarchies > Protein families: signaling and cellular processes > Transporters
* Transporters > Other transporters > Pores ion channels

Genes in model organisms:
* Homo sapiens (human): NGB
* Mus musculus (house mouse): Ngb
* Caenorhabditis elegans (nematode): glb-18, glb-25
* Rattus norvegicus (rat): Ngb
* Danio rerio (zebrafish): ngb, xgb

Cross-references:
* GO: 0005344
* TC: 1.A.107.1.4

References:
* Burmester T et al. A vertebrate globin expressed in the brain. Nature 407:520-3 (2000) doi:10.1038/35035093
